Relations of Homo sapiens SH3GL1 in Comparative Toxicogenomics Database, through Pathway Commons
Gene-to-gene relations here were derived automatically, often by joining two papers through a shared chemical. They need not mean that one gene acts on the other.

SH3GL1 has its expression controlled by MIR3663 [PMID 33838155].
SH3GL1 has its state changed by OGA.
SH3GL1 is affected by 2,2',4,4'-Tetrabromodiphenyl ether [PMID 31675489]; 2,4,6-tribromophenol [PMID 31675489]; 2,4-dibromophenyl 2,4,6-tribromophenyl ether [PMID 31675489]; 3,3',5,5'-tetrabromobisphenol A [PMID 31675489]; 4,4'-sulfonyldiphenol [PMID 31601247]; Aflatoxin B2 alpha [PMID 30157460]; Arsenic Trioxide [PMID 15894607]; acrolein [PMID 32699268, 32845096]; aflatoxin B1 [PMID 30157460]; all-trans-retinoic acid [PMID 15894607]; alpha-pinene [PMID 32699268]; atrazine [PMID 22378314]; baicalein [PMID 33838155]; biochanin A [PMID 12111696]; bisphenol A [PMID 31675489]; bisphenol F [PMID 34186270]; caffeine [PMID 35688186]; clozapine [PMID 34122009]; decabromodiphenyl ether [PMID 31675489]; diazinon [PMID 22964155]; enzyme inhibitor [PMID 23301498]; ivermectin [PMID 32959892]; nickel sulfate [PMID 18651567]; ozone [PMID 32699268, 32845096]; paracetamol [PMID 29067470].
SH3GL1 is affected by ribonucleotide; sodium arsenite [PMID 34032870]; volatile organic compound [PMID 32699268].